MNXR199328: adenosylcobinamide hydrolase

Reaction: (R)-1-aminopropan-2-ol + an upper-ligand--cobyrate = a cobinamide + H2O
Not balanced or not checked.
Compounds:
- (R)-1-aminopropan-2-ol (MNXM1107676; chebi:42677), C3H10NO, charge 1, SMILES C[C@@H](O)C[NH3+]
- an upper-ligand--cobyrate (MNXM1560997; metacycM:CPD-24510), C45H64CoN10O8*, charge 0, SMILES [*][Co-2]123N4C5=C(C)C6=[N+]1C(=CC1=[N+]2C(=C(C)C2=[N+]3[C@@](C)([C@H]4[C@H](CC(N)=O)[C@@]5(C)CCC(=O)[O-])[C@@](C)(CC(N)=O)[C@@H]2CCC(N)=O)[C@@](C)(CC(N)=O)[C@@H]1CCC(N)=O)C(C)(C)[C@@H]6CCC(N)=O
- a cobinamide (MNXM1560994; metacycM:CPD-24496), C48H72CoN11O8*, charge 1, SMILES [*][Co-2]123N4C5=C(C)C6=[N+]1C(=CC1=[N+]2C(=C(C)C2=[N+]3[C@@](C)([C@H]4[C@H](CC(N)=O)[C@@]5(C)CCC(=O)NC[C@@H](C)O)[C@@](C)(CC(N)=O)[C@@H]2CCC(N)=O)[C@@](C)(CC(N)=O)[C@@H]1CCC(N)=O)C(C)(C)[C@@H]6CCC(N)=O
- H2O (WATER; mnx:WATER), H2O, charge 0, SMILES [H]O[H]
EC numbers: 3.5.1.90 (adenosylcobinamide hydrolase)

The same reaction in each source database:
- MetaCyc RXN-22474: a cobinamide + H2O => an upper-ligand--cobyrate + (R)-1-aminopropan-2-ol
